Type: peptide

Targets:
CXCR1 [CXCR1] (agonist; pIC50 7.4; human; PMID 20044480)
CXCR2 [CXCR2] (agonist; pIC50 8.2; human; PMID 20044480)

Ligand: vCXCL1